Relations of Homo sapiens BANCR in Comparative Toxicogenomics Database, through Pathway Commons

BANCR is affected by doxorubicin [PMID 29803840]; phenylmercury acetate [PMID 26272509]; propofol [PMID 35238236]; triclosan [PMID 30510588]; valproic acid [PMID 28001369].